3,5-bis(trifluoromethyl)benzyl N-acetyltryptophan
organism not stated, Comparative Toxicogenomics Database, MeSH C086089

Interactions in context:
- 3,5-bis(trifluoromethyl)benzyl N-acetyltryptophan binds to and results in decreased activity of TACR1 protein (PMID 31993675)
